MNXR130745: subtilisin

Reaction: NH2-NIDIS-OH (MNXM163522) + Ac-LVSAE (MNXM166846) = Ac-LVSAENIDIS (MNXM166847) + H2O (WATER)
Not balanced or not checked.
EC numbers: 3.4.21.62 (subtilisin)

The same reaction in each source database:
- SABIO-RK 11731: H2O + Ac-LVSAENIDIS = NH2-NIDIS-OH + Ac-LVSAE
